MTOR pathway in treatment of epilepsy: a clinical update
The mTOR pathway in treatment of epilepsy: a clinical update. Jennifer L Griffith, et al. Future Neurol. 2018 May;13(2):49-58. PMC6261508, Figure 1

Downstream effects of mTORC1, which include modulation of cell growth, proliferation, metabolism and ion-channel expression, are primarily mediated by ribosomal biogenesis (proteins S6K and S6) and protein translation (4E-BP1 and eIF4E). mTORC2 also has effects on cell growth and function, but unlike mTORC1, is not inhibited by the drug rapamycin, at least with short-term use. Regulation of cell growth and maintenance in different energy states is mediated by upstream regulators of mTORC1, including the hamartin/tuberin complex encoded by TSC1 and TSC2 genes, the PI3K/AKT pathway, the GATOR1 complex pathway and the STRADα/AMPK pathway. Genetic mutations affecting function of these regulatory pathways have been shown to cause mTOR hyperactivation in animal models and human tissues. Dysregulation of mTOR cell signaling is, therefore, thought to be a common mechanism for cortical developmental malformations and symptomatic epilepsy seen in a diverse group of neuroclinical syndromes.

Text mining of the figure suggests these Homo sapiens genes: NPRL3, NPRL2, DEPDC5, PTEN, TSC1, TSC2, MTOR, RICTOR, RHEB, EIF4E, STRADA
